One subsystem of Curated model of A. baumannii ATCC 19606 (BioModels MODEL2406250008), a genome-scale metabolic model of Acinetobacter baumannii ATCC 19606 = CIP 70.34 = JCM 6841: 2 reactions and 2 genes.

1. L-Cysteine:2-oxoglutarate aminotransferase, EC 2.6.1.1, 2.6.1.3
   Mercaptopyruvate + L-Glutamate → L-Cysteine + 2-Oxoglutarate  (cytoplasm)
   Genes: PROKKA_02062

2. O-Acetyl-L-homoserine acetate-lyase (L-homocysteine forming), EC 2.5.1.49
   O-Acetyl-L-homoserine + Thiosulfate + Thioredoxin + H+ ⇌ L-Homocysteine + Sulfite + Thioredoxin disulfide + Acetate  (cytoplasm)
   Genes: PROKKA_01420

Genes: PROKKA_02062, PROKKA_01420

Subsystem: Cysteine and methionine metabolism; rn01100 Metabolic pathways ///